Pathway figure: Diagram of the sphingolipid metabolism
Paper: Specific sphingolipid content decrease in Cerkl knockdown mouse retinas. Alejandro Garanto, et al. Exp Eye Res. ;110:96-106. PMC4019014, Fig. 1

Caption: Diagram of the sphingolipid metabolism. The de novo synthesis pathway starts at the endoplasmic reticulum by the condensation of palmitate and serine to produce 3-ketosphinganine, which is then reduced to sphinganine, and converted to DhCER by the addition of a fatty acid. CER is the core molecule of SPL metabolism and is formed by the desaturation of DhCER. CER is the precursor of SPH, C1P, and a collection of complex SPLs: SM, GlcCer, GalCer and its derivatives. The SPL groups analyzed and quantified in this work are depicted in blue. (For interpretation of the references to colour in this figure legend, the reader is referred to the web version of this article.)
